N2-Acetyl-L-lysine (cpd09352) in ModelSEED biochemistry

formula C8H16N2O3, charge 0, mass 188.0; SMILES CC(=O)N[C@@H](CCCC[NH3+])C(=O)[O-]; InChIKey VEYYWZRYIYDQJM-ZETCQYMHSA-N

Synonyms: (2S)-2-(acetylamino)-6-aminohexanoate; (2S)-2-acetamido-6-ammoniohexanoate; (2S)-2-acetamido-6-azaniumylhexanoate; N(alpha)-Acetyllysine; N(alpha)-acetyl-L-lysine zwitterion; N-acetyl-L-lysine; N-acetyl-L-lysine zwitterion; N-alpha-acetyl-L-lysine

KEGG C12989; MetaCyc N-ACETYL-L-LYSINE; ChEBI 61512

Formed in:
- L-Glutamate + N2-Acetyl-L-aminoadipate semialdehyde <=> 2-Oxoglutarate + N2-Acetyl-L-lysine (rxn04659, EC 2.6.1.-)
Consumed in:
- H2O + N2-Acetyl-L-lysine <=> Acetate + L-Lysine (rxn04660, EC 3.5.1.-)